A drug

Properties:
Formula: C21H29N
Exact mass: 295.2300
Mol weight: 295.46

Efficacy:
Antispasmodic

This drug is Diisopromine (INN).
KEGG drug D07092

Classification:
Anatomical Therapeutic Chemical (ATC) classification > A ALIMENTARY TRACT AND METABOLISM > A03 DRUGS FOR FUNCTIONAL GASTROINTESTINAL DISORDERS > A03A DRUGS FOR FUNCTIONAL GASTROINTESTINAL DISORDERS > A03AX Other drugs for functional gastrointestinal disorders > A03AX02 Diisopromine

Comment:
ATC code: A03AX02

Cross-references:
CAS: 5966-41-6
PubChem: 51091433
LigandBox: D07092
J-GLOBAL: J8.318F
